STYXL2 (dual specificity phosphatase 27 (putative))
Signalling relations curated in SPIKE. Organism: Homo sapiens.

- Interacts with: TRAF6 (IP) [PMID 17353931]